Formation of membrane attack complex (MAC)

Organism: Gallus gallus
Source: Reactome R-GGA-2132267

Part of: Complement Cascade

In mammals, reactions following C5b formation are common to the classical and alternative complement activation pathways, both lead to formation of the membrane attack complex (MAC), which forms pores in the target cell membrane resulting in cell lysis. Assembly of MAC is initiated by proteolytic cleavage of C5 by C5 convertases at the target cell surface, generating C5a and C5b. C5b has the transient ability to associate tightly with C6. The C5b:C6 complex subsequently interacts with C7, C8, and up to 18 molecules of C9 to create MAC.
All terminal complement component (TCC) genes are present in mammalian, avian, and amphibian genomic sequences, except for the avian C9 gene, which is not found in the draft chicken genome [Nonaka M and Kimura A 2006]. Chicken MAC structural (C6, C7 and C8 alpha, beta, gamma) and regulatory genes (CD59, vitronectin and clusterin) are expressed in a wide range of adult chicken tissues, most abundantly in the liver [Mikrou A and Zarkadis IK 2010].
PMID: 697137, 16896831, 20067805

Steps in order:

(1) Formation of C5b:C6
In mammals, C6 interacts with C5b through a metastable binding site to form a soluble C5b:C6 dimer.
Chicken complement component C6 was cloned and characterized [Mikrou A and Zarkadis IK 2010]. It shows 81% of amino acid identity to the predicted sequence of zebra finch C6, followed by human, frog and trout counterparts with 58%, 56%, and 44% identity, respectively. Chicken C6 contains the same structural motifs as those found in mammalian terminal complement components (TSP1, LDLa, MACPF, EGF). In addition, like mammalian C6/C7 components, chicken C6 contains two complement control protein (CCP) motifs. Chicken C6 carries two copies of the FIMAC domain, which has been implicated in the interaction of mammalian C6/C7 proteins with C5.
Chicken C6 mRNA expression was detected in various tissues - liver, brain, heart, kidney [Mikrou A and Zarkadis IK 2010].
Reaction: C6(22-935) + complement C5b fragment → complement C5b:complement C6
Takes place in: extracellular region
Where:
  complement C5b fragment = complex of complement C5 beta chain, C5b fragment alpha chain
  complement C5b:complement C6 = complex of C6(22-935), complement C5b fragment
PMID: 20067805
Follows, from another pathway: Cleavage of C5 by C5 convertases (in Complement Cascade)
Leads to: step 2

(2) Formation of C5b:C6:C7
Complement C7 binds C5b:C6 to form the C5b:C6:C7 hydrophobic complex. Although little is known about chicken C7, in this module we assume that chicken C7 behaves as its human counterpart. Expression of C7 mRNA was observed in various chicken tissues - liver, brain, kidney, lung and heart [Mikrou A and Zarkadis IK 2010].
Reaction: complement C5b:complement C6 + C7(1-834) → C5b:C6:C7
Takes place in: extracellular region
Where:
  C5b:C6:C7 = complex of complement C5b:complement C6, C7(1-834)
PMID: 20067805
Leads to: step 3
Leads on, in another pathway, to: Vitronectin binds to C5b-C7 complex (in Regulation of complement cascades)

(3) C5b:C6:C7 inserts into the target cell membrane
Upon binding of C7 to C5b:C6, the trimolecular C5b:C6:C7 complex undergoes a conformational transition that allows insertion of this complex into the lipid bilayer of the target cell membrane.
Reaction: C5b:C6:C7 [extracellular region] → C5b:C6:C7 [plasma membrane]
Negative regulators: VTN:C5b:C6:C7 [extracellular region]
Where:
  VTN:C5b:C6:C7 = complex of C5b:C6:C7, VTN
PMID: 20067805
Leads to: step 4

(4) C8 binds to C5b:C6:C7 complement complex
In mammals, C8 binds to the membrane-bound C5b:C6:C7 complex. Some lytic activity is expressed by C5b-C8 alone, although efficient hemolytic activity of complement is achieved upon interaction of C5b-C8 complex with complement C9. Mammalian C8 consist of 3 chains - alpha and gamma chains are covalently linked by a disulfide bond, while beta chain is bound by noncovalent forces. This module annotates predicted chicken amino acid sequences of C8 alpha, C8 beta and C8 gamma.
Reaction: complement C8 [extracellular region] + C5b:C6:C7 [plasma membrane] → C5b:C6:C7:C8 [plasma membrane]
Where:
  complement C8 = complex of C8B(1-614), C8G(22-293), C8A(28-633)
  C5b:C6:C7:C8 = complex of complement C8, C5b:C6:C7
PMID: 20067805
Leads to: step 5
Leads on, in another pathway, to: CD59 binds C5b:C6:C7:C8 (in Regulation of complement cascades)

(5) C5b:C6:C7:C8 and C9 bind to form membrane attack complex (MAC)
Complement C9 is the final component incorporated into the membrane attack complex (MAC). Human C9 interacts with and polymerizes around C5b-C8 complex forming a C9 cylinder that is inserted into a target membrane leading to a lysis of the target cell [Podack ER et al 1982]. Deficiency of complement C9 is fairly common in the Japanese and Korean population [Hayama K et al 1989; Kang HJ et al 2005]. Without C9 component, human MAC consisting of C5b through C8 is able to lyse sheep red blood cells (CH50 test), although its efficiency is lower than that of the normal C5b-C9 MAC [Lint TF et al 1980; Harriman GR et al 1981].
An orthologue of mammalian C9 has not been identified in chicken genome. While it's possible that chicken genome lacks C9 gene (taking into account that the loss of C9 in human is not considered to be a major problem), in this Reactome project we annotated hypothetical chicken C9 protein, since not only mammals, but fish and amphibians seem to have the full set of MAC structural genes including C9 [Li L et al 2007; McLin et al 2008]. In addition, various chicken tissues were reported to express an orthologue of mammalian CD59 which inhibits C9 binding to the C5-C8 complex [Mikrou A and Zarkadis IK 2010].
MACs create pores in the membrane leading to cell death.
Reaction: C5b:C6:C7:C8 [plasma membrane] + 12 C9 [extracellular region] → MAC [plasma membrane]
Negative regulators: VTN:C5b-C9 [extracellular region] | CD59 [plasma membrane]
Where:
  MAC = complex of 12 C9, C5b:C6:C7:C8
  VTN:C5b-C9 = complex of complement C8, VTN:C5b:C6:C7, C9
PMID: 6177822, 2613346, 7430628, 15943177, 18956346, 17604124, 20067805, 6795273

Members (7): C5, C6, C7, C8A, C8B, C8G, VTN